A biochemical reaction

Equation:
Acetyl-CoA + N-Hydroxyarylamine <=> CoA + N-Acetoxyarylamine

Compounds:
  CoA (C00010, C21H36N7O16P3S)
  Acetyl-CoA (C00024, C23H38N7O17P3S)
  N-Acetoxyarylamine (C16684)
  N-Hydroxyarylamine (C16685)

Name of this reaction: acetyl-CoA:N-hydroxyarylamine O-acetyltransferase
KEGG reaction R08386

Enzymes:
  N-hydroxyarylamine O-acetyltransferase (EC 2.3.1.118)

Comment:
  general reaction (see R04024)

Cross-references:
  RHEA: 20280
